Pathway: isopentenyl diphosphate biosynthesis via mevalonate pathway
Organism: Bos taurus (Bovine)

Class: Isoprenoid biosynthesis

Sub-pathway: isopentenyl diphosphate from (R)-mevalonate
Step 1 of 3: Mevalonate kinase, gene MVK, UniProt Q5E9T8, EC 2.7.1.36
  (R)-mevalonate + ATP = (R)-5-phosphomevalonate + ADP + H(+) [RHEA:17065]
  Cofactors: Mg(2+)
  Regulation: Farnesyl pyrophosphate and geranyl pyrophosphate inhibit mevalonate kinase activity by binding competitively at the ATP-binding sites.
  Location: Cytoplasm. Peroxisome
  Function: Catalyzes the phosphorylation of mevalonate to mevalonate 5-phosphate, a key step in isoprenoid and cholesterol biosynthesis.
Step 2 of 3: Phosphomevalonate kinase, gene PMVK, UniProt Q2KIU2, EC 2.7.4.2
  (R)-5-phosphomevalonate + ATP <=> (R)-5-diphosphomevalonate + ADP [RHEA:16341]
  Location: Cytoplasm, cytosol
  Function: Catalyzes the reversible ATP-dependent phosphorylation of mevalonate 5-phosphate to produce mevalonate diphosphate and ADP, a key step in the mevalonic acid mediated biosynthesis of isopentenyl diphosphate and other polyisoprenoid metabolites.
  Evidence for the pathway: curator inference
